NN-DIACETYLCHITOBIOSYLDIPHOSPHODOLICHO (cpd27657) in ModelSEED biochemistry

formula C96H158N2O17P2, charge -2, mass 1674.0; SMILES CC(=O)N[C@H]1[C@@H](OP(=O)([O-])OP(=O)([O-])OCCC(C)CC/C=C(/C)CC/C=C(/C)CC/C=C(/C)CC/C=C(/C)CC/C=C(/C)CC/C=C(/C)CC/C=C(/C)CC/C=C(/C)CC/C=C(/C)CC/C=C(/C)CC/C=C(/C)CC/C=C(/C)CC/C=C(\C)CC/C=C(\C)CCC=C(C)C)O[C@H](CO)[C@@H](O[C@@H]2O[C@H](CO)[C@@H](O)[C@H](O)[C@H]2NC(C)=O)[C@@H]1O; InChIKey AGKFOAYTTMSUFA-OXWYXBBUSA-L

Synonyms: N,N'-diacetylchitobiosyldiphosphodolichol; N-acetyl-beta-D-glucosaminyl-(1->4)-N-acetyl-alpha-D-glucosaminyl-diphosphodolichol; a chitobiosyldiphosphodolichol; an (N-acetylglucosaminyl)2-diphosphodolichol; an N,N'-diacetylchitobiosyldiphosphodolichol; an {N-acetyl-beta-D-glucosaminyl-(1->4)-N-acetyl-alpha-D-glucosaminyl}diphosphodolichol; chitobiosyldiphosphodolichol

MetaCyc NN-DIACETYLCHITOBIOSYLDIPHOSPHODOLICHO

Formed in:
- UDP-N-acetylglucosamine + CPD-190 <=> UDP + H+ + NN-DIACETYLCHITOBIOSYLDIPHOSPHODOLICHO (rxn17519, EC 2.4.1.141)
Consumed in:
- GDP-mannose + NN-DIACETYLCHITOBIOSYLDIPHOSPHODOLICHO <=> GDP + H+ + ALPHA-D-MANNOSYLCHITOBIO (rxn17521, EC 2.4.1.142)